HMG20A (high mobility group 20A)
Homo sapiens, CollecTRI2

Regulator class: DNA-binding transcription factor
Content: signed links from curated resources and from text mining of abstracts (ExTRI2); counts in brackets are statements of an increase or a decrease

Activated targets (3):
- ADRM1 (ADRM1 26S proteasome ubiquitin receptor): ExTRI2; PMID 36335317
- INS (insulin): ExTRI2; PMID 29449530
- SLC12A7 (solute carrier family 12 member 7): ExTRI2; PMID 36335317

Repressed targets (5):
- CDH1 (cadherin 1): ExTRI2; PMID 36124662
- MEF2C (myocyte enhancer factor 2C): ExTRI2 (1 up, 1 down); PMID 36142473
- PAX4 (paired box 4): ExTRI2; PMID 29449530
- RAB7B (RAB7B, member RAS oncogene family): ExTRI2; PMID 37961430
- TP63 (tumor protein p63): ExTRI2; PMID 36124662

Targets with no sign in the literature, given a positive sign by the database's default rules (2):
- MAFA (MAF bZIP transcription factor A): ExTRI2; PMID 29449530
- STAT3 (signal transducer and activator of transcription 3): ExTRI2; PMID 34093866
